Pathway figure: Ferroptosis in esophageal cancer
Paper: The role of ferroptosis in esophageal cancer. Zimin Wang, et al. Cancer Cell Int. 2022;22:266. PMC9396912, F2
Automatic matches of the figure's words to Homo sapiens gene names (unchecked): SLC7A11, SLC3A2, GPX4, IFNG, IFNGR1, STAT1, IFNGR2
Automatic matches of the figure's words to Mus musculus gene names (unchecked): Slc7a11, Slc3a2, Gpx4, Ifng, Ifngr1, Stat1, Ifngr2

Caption: Potential role of ferroptosis in immunotherapy. CD8+ T cells release IFNγ, activate JAK-STAT1 pathway, down-regulate SLC3A2 and SLC7A11, and reduce cystine uptake by cancer cells, resulting in cell ferroptosis. Cys, cysteine; Cys2, cystine; DAMPs, damage-associated molecular patterns; GPX4, glutathione peroxidase-4; GSH, glutathione; ICD, immunogenic cell death; IFN γ, interferon γ; JAK, janus kinase; PD-1, programmed death-1; PD-L1, programmed death-ligand 1; Se, selenium; SLC3A2, solute carrier family 3 member 2; SLC7A11, solute carrier family 7 member 11; STAT1, signal transducer and activator of transcription 1; System Xc−, cysteine/glutamate transport protein system
